Regulon: AdcR regulon
Species: Streptococcus pyogenes M1 GAS
Database: RegPrecise 3
Biological process: Zinc homeostasis
Effector: Zinc ion, (Zn2+)
Regulator family: MarR
Regulator locus tag: SPy0092
Regulog: AdcR - Streptococcaceae
Regulator type: Transcription factor
Regulation mode: repressor
Size: 14 genes in 7 operons
Method: comparative genomics reconstruction; positions are relative to the first gene's start codon

Regulated operons:
Operon dppA-dppB-dppC-dppD-dppE
  Site: AATTAACCAGTTAAAC at -101 (score 5.2)
  dppA (SPy2000): Predicted dipeptide-binding ABC transporter, substrate-binding protein
  dppB (SPy2001): Predicted dipeptide-binding ABC transporter, permease protein 1
  dppC (SPy2002): Predicted dipeptide-binding ABC transporter, permease protein 2
  dppD (SPy2003): Predicted dipeptide-binding ABC transporter, ATP-binding protein 1
  dppE (SPy2004): Predicted dipeptide-binding ABC transporter, ATP-binding protein 2
Operon rpsN2
  Site: ACTTAACCAGTTAAAT at -84 (score 5.2)
  rpsN2 (SPy1871): Small subunit ribosomal protein S14, zinc-independent
Operon adcR-adcC-adcB
  Site: AATTAACTGGTTAATG at -29 (score 5.7)
  adcR (SPy0092): Zinc homeostasis trancsriptional regulator AdcR, MarR family
  adcC (SPy0093): Zinc ABC transporter, ATP-binding protein
  adcB (SPy0094): Zinc ABC transporter, permease protein
Operon adcA
  Site: ACTTAACTGGTCAATT at -45 (score 5.2)
  adcA (SPy0714): Zinc ABC transporter, substrate-binding protein
Operon adhB1
  Site: GATTAACCAGTTAAGT at -116 (score 5.2)
  adhB1 (SPy0044): Alcohol dehydrogenase, zinc dependent (EC 1.1.1.1)
Operon inlA
  Site: ACTTAACCAGTTAAAT at -31 (score 5.2)
  inlA (SPy1361): Predicted internalin A precursor
Operon lmb-phtD
  Site: AATTAACTGGTTAATA at -45 (score 5.9)
  lmb (SPy2007): Laminin-binding surface lipoprotein
  phtD (SPy2006): Histidine triad protein
